Module: UDP-ManNAc3NAcA biosynthesis, UDP-GlcNAc => UDP-ManNAc3NAcA
KEGG module M01035
Class: Pathway modules > Glycan metabolism > Nucleotide sugar biosynthesis

## Reaction steps
Step 1: UDP-N-acetyl-alpha-D-glucosamine => UDP-N-acetyl-2-amino-2-deoxy-D-glucuronate. UDP-N-acetyl-alpha-D-glucosamine + 2 NAD+ + H2O <=> UDP-N-acetyl-2-amino-2-deoxy-D-glucuronate + 2 NADH + 2 H+ (R00421, EC 1.1.1.136); catalysed by UDP-N-acetyl-D-glucosamine/UDP-N-acetyl-D-galactosamine dehydrogenase (wbpO, K02474), UDP-N-acetyl-D-glucosamine dehydrogenase (wbpA, K13015).
Step 2: UDP-N-acetyl-2-amino-2-deoxy-D-glucuronate => UDP-2-acetamido-2-deoxy-alpha-D-ribo-hex-3-uluronate. UDP-N-acetyl-2-amino-2-deoxy-D-glucuronate + NAD+ <=> UDP-2-acetamido-2-deoxy-alpha-D-ribo-hex-3-uluronate + NADH + H+ (R10140, EC 1.1.1.335); catalysed by UDP-N-acetyl-2-amino-2-deoxyglucuronate dehydrogenase (wbpB, K13016), UDP-N-acetyl-2-amino-2-deoxyglucuronate dehydrogenase (wlbA, bplA, K13020).
Step 3: UDP-2-acetamido-2-deoxy-alpha-D-ribo-hex-3-uluronate => UDP-2-acetamido-3-amino-2,3-dideoxy-alpha-D-glucuronate. UDP-2-acetamido-2-deoxy-alpha-D-ribo-hex-3-uluronate + L-Glutamate <=> UDP-2-acetamido-3-amino-2,3-dideoxy-alpha-D-glucuronate + 2-Oxoglutarate (R10141, EC 2.6.1.98); catalysed by UDP-2-acetamido-2-deoxy-ribo-hexuluronate aminotransferase (wbpE, wlbC, K13017).
Step 4: UDP-2-acetamido-3-amino-2,3-dideoxy-alpha-D-glucuronate => UDP-2,3-diacetamido-2,3-dideoxy-alpha-D-glucuronate. Acetyl-CoA + UDP-2-acetamido-3-amino-2,3-dideoxy-alpha-D-glucuronate <=> CoA + UDP-2,3-diacetamido-2,3-dideoxy-alpha-D-glucuronate (R10100, EC 2.3.1.201); catalysed by UDP-2-acetamido-3-amino-2,3-dideoxy-glucuronate N-acetyltransferase (wbpD, wlbB, K13018).
Step 5: UDP-2,3-diacetamido-2,3-dideoxy-alpha-D-glucuronate => UDP-2,3-diacetamido-2,3-dideoxy-alpha-D-mannuronate. UDP-2,3-diacetamido-2,3-dideoxy-alpha-D-glucuronate <=> UDP-2,3-diacetamido-2,3-dideoxy-alpha-D-mannuronate (R09600, EC 5.1.3.23); catalysed by UDP-GlcNAc3NAcA epimerase (wbpI, wlbD, K13019).

## Required orthologs, block by block
Step 1: UDP-N-acetyl-D-glucosamine dehydrogenase (wbpA, K13015) or UDP-N-acetyl-D-glucosamine/UDP-N-acetyl-D-galactosamine dehydrogenase (wbpO, K02474)
Step 2: UDP-N-acetyl-2-amino-2-deoxyglucuronate dehydrogenase (wbpB, K13016) or UDP-N-acetyl-2-amino-2-deoxyglucuronate dehydrogenase (wlbA, bplA, K13020)
Step 3: UDP-2-acetamido-2-deoxy-ribo-hexuluronate aminotransferase (wbpE, wlbC, K13017)
Step 4: UDP-2-acetamido-3-amino-2,3-dideoxy-glucuronate N-acetyltransferase (wbpD, wlbB, K13018)
Step 5: UDP-GlcNAc3NAcA epimerase (wbpI, wlbD, K13019)

## Logical definition
(K13015,K02474) (K13016,K13020) K13017 K13018 K13019

## Organisms with the complete set
* 200 genomes: Bacteria 200
* Including Photorhabdus laumondii subsp. laumondii TTO1, Photorhabdus laumondii subsp. laumondii DSPV002N, Photorhabdus asymbiotica, Photorhabdus thracensis, Photorhabdus luminescens, Xenorhabdus griffiniae

## Pathways
* O-Antigen nucleotide sugar biosynthesis (map00541)
* Metabolic pathways (map01100)
* Biosynthesis of nucleotide sugars (map01250)

## Reaction modules
* RM043  Transamination and N-acetylation in deoxysugar biosynthesis

## References
* King JD et al. Review: Lipopolysaccharide biosynthesis in Pseudomonas aeruginosa. Innate Immun 15:261-312 (2009) doi:10.1177/1753425909106436
